A KEGG ortholog group

Functional classification:
- KEGG Orthology (KO) > Brite Hierarchies > Protein families: signaling and cellular processes > Cilium and associated proteins
- Cilium and associated proteins > Motile cilia and associated proteins > Sperm associated proteins

Name of this ortholog: fibrous sheath CABYR-binding protein
KEGG ortholog K25630
Symbol: FSCB

Genes in model organisms:
- Homo sapiens (human): FSCB
- Mus musculus (house mouse): Fscb
- Rattus norvegicus (rat): Fscb

References:
- Li YF et al. FSCB, a novel protein kinase A-phosphorylated calcium-binding protein, is a CABYR-binding partner involved in late steps of fibrous sheath biogenesis. J Biol Chem 282:34104-19 (2007) PMID:17855365
